EGFR;Kinase
Organism: Homo sapiens
Source: Almen2009, classes

Members (4):
EGFR, ERBB2, ERBB3, ERBB4